Caption: Non-muscle-invasive Bladder Cancer, Clinical Pathway
Paper: Enhanced Visualization Methods for First Transurethral Resection of Bladder Tumour in Suspected Non-muscle-invasive Bladder Cancer: A Health Technology Assessment. . Ont Health Technol Assess Ser. 2021;21(12):1-123. PMC8382283, AF4
Pathway figure: Non-muscle-invasive Bladder Cancer, Clinical Pathway
